Ceftriaxone sodium (USP)
KEGG drug D00924
Also called: Ceftriaxone sodium hydrate (JP18); Rocephin (TN)

## Properties
Formula: (C18H16N8O7S3. 2Na)2. 7H2O
Exact mass: 1322.0938
Mol weight: 1323.21

## Efficacy
Antibacterial, Cell wall biosynthesis inhibitor

## Diseases
Uncomplicated urinary tract infections

## Targets
penicillin binding protein

## Pathways of the targets
Peptidoglycan biosynthesis (ko00550)

## Class
Antibacterial
DG01710  beta-Lactam antibiotic
DG01714  Cephalosporin skeleton group
DG01488  Cephem
DG01776  Third-generation cephalosporin
DG01804  Oxyimino beta-lactam

## Products
CEFTRIAXONE (A-S Medication Solutions), CEFTRIAXONE (A-S Medication Solutions), CEFTRIAXONE (Civica), CEFTRIAXONE (Fresenius Kabi USA), CEFTRIAXONE (Hikma Pharmaceuticals USA), CEFTRIAXONE (Lupin Pharmaceuticals), CEFTRIAXONE (NuCare Pharmaceuticals), CEFTRIAXONE (NuCare Pharmaceuticals), CEFTRIAXONE (NuCare Pharmaceuticals), CEFTRIAXONE (NuCare Pharmaceuticals), CEFTRIAXONE (Piramal Critical Care), CEFTRIAXONE (Piramal Critical Care), CEFTRIAXONE (Proficient Rx LP), CEFTRIAXONE (Proficient Rx LP), CEFTRIAXONE (Proficient Rx LP), CEFTRIAXONE (REMEDYREPACK), CEFTRIAXONE (Sagent Pharmaceuticals), CEFTRIAXONE (Sagent Pharmaceuticals), CEFTRIAXONE (WG Critical Care), CEFTRIAXONE (WG Critical Care), CEFTRIAXONE (West-Ward Pharmaceuticals Corp), CEFTRIAXONE (Wockhardt USA LLC.), CEFTRIAXONE SODIUM (A-S Medication Solutions), CEFTRIAXONE SODIUM (A-S Medication Solutions), CEFTRIAXONE SODIUM (A-S Medication Solutions), CEFTRIAXONE SODIUM (A-S Medication Solutions), CEFTRIAXONE SODIUM (A-S Medication Solutions), CEFTRIAXONE SODIUM (A-S Medication Solutions), CEFTRIAXONE SODIUM (A-S Medication Solutions), CEFTRIAXONE SODIUM (A-S Medication Solutions), CEFTRIAXONE SODIUM (Apotex Corp.), CEFTRIAXONE SODIUM (Apotex Corp.), CEFTRIAXONE (Baxter Healthcare Corporation), CEFTRIAXONE SODIUM (Hospira), CEFTRIAXONE SODIUM (Hospira), CEFTRIAXONE SODIUM (Hospira), CEFTRIAXONE SODIUM (Hospira), CEFTRIAXONE SODIUM (Hospira), CEFTRIAXONE SODIUM (Hospira), CEFTRIAXONE SODIUM (NuCare Pharmaceuticals), CEFTRIAXONE SODIUM (Proficient Rx LP), CEFTRIAXONE SODIUM (Qilu Pharmaceutical), CEFTRIAXONE SODIUM (REMEDYREPACK), CEFTRIAXONE SODIUM (REMEDYREPACK), CEFTRIAXONE SODIUM (REMEDYREPACK), CEFTRIAXONE SODIUM (REMEDYREPACK), CEFTRIAXONE (Sagent Pharmaceuticals), CEFTRIAXONE (Sagent Pharmaceuticals), CEFTRIAXONE (Samson Medical Technologies), CEFTRIAXONE SODIUM (Sandoz), CEFTRIAXONE SODIUM (Sandoz)

## Classification
Anatomical Therapeutic Chemical (ATC) classification > J ANTIINFECTIVES FOR SYSTEMIC USE > J01 ANTIBACTERIALS FOR SYSTEMIC USE > J01D OTHER BETA-LACTAM ANTIBACTERIALS > J01DD Third-generation cephalosporins > J01DD04 Ceftriaxone
USP drug classification > Antibacterials > Beta-lactam, Cephalosporins > Ceftriaxone
Therapeutic category of drugs in Japan > 6  Agents against pathologic organisms and parasites > 61  Antibiotics > 613  Acting mainly on gram-positive and gram-negative bacteria > 6132  Cephem antibioitics
Drug groups > Antibacterial > DG01710  beta-Lactam antibiotic > DG01714  Cephalosporin skeleton group > DG01488  Cephem > DG00573  Ceftriaxone
Drug groups > Antibacterial > DG01776  Third-generation cephalosporin > DG00573  Ceftriaxone
Drug groups > Antibacterial > DG01804  Oxyimino beta-lactam > DG00573  Ceftriaxone
Drug classes > Antibacterial > DG01488  Cephem
Antimicrobials > Antibacterials > Cell wall biosynthesis inhibitor, beta-lactam > Third-generation cephalosporin
Drugs listed in the Japanese Pharmacopoeia > Chemicals

## Comment
Therapeutic category: 6132
ATC code: J01DD04
Chemical structure group: DG00573
Product (DG00573): D00924<JP/US>

## Cross-references
CAS: 104376-79-6
PubChem: 7847987
ChEBI: 201820 3514
LigandBox: D00924
NIKKAJI: J2.221.870K
